IPA1 (SGD:S000003902)
GO-CAM causal activity model. Organism: Saccharomyces cerevisiae S288C.

Annotated activities:
- IPA1 acts in positive regulation of mRNA 3'-end processing [mutant phenotype: PMID 32009536]
- IPA1 acts in proteasome-mediated ubiquitin-dependent protein catabolic process [mutant phenotype: PMID 29519818]
- IPA1 acts in negative regulation of protein ubiquitination [mutant phenotype: PMID 32009536]
- IPA1 has ubiquitin conjugating enzyme binding; input UBC1 [physical interaction: PMID 29519818]
- IPA1 has ubiquitin conjugating enzyme binding; input UBC13 [physical interaction: PMID 29519818]
- IPA1 has ubiquitin conjugating enzyme binding; input UBC7 [physical interaction: PMID 29519818]
- IPA1 has ubiquitin conjugating enzyme binding; input UBC8 [physical interaction: PMID 29519818]
- IPA1 has ubiquitin conjugating enzyme binding; input UBC11 [physical interaction: PMID 29519818]
- IPA1 has ubiquitin conjugating enzyme binding; input UBC5 [physical interaction: PMID 29519818]
- IPA1 has ubiquitin conjugating enzyme binding; input PEX4 [physical interaction: PMID 29519818]
Other statements:
- IPA1 (located in cytosol) [direct assay: PMID 29519818]
- IPA1 (located in nucleus) [direct assay: PMID 29519818]